Crhr1 (corticotropin releasing hormone receptor 1)
Rattus norvegicus, PhosphoSitePlus regulatory sites

Protein type: GPCR, family 2; Membrane protein, integral; Membrane protein, multi-pass; Receptor, GPCR
UniProt: P35353

Modified sites with a known effect (1):
- S408 phosphorylation: PTRVSFHsIKQSTAV | function: receptor desensitization, altered; receptor internalization, altered | PMID 17913459
